Type: protein
Organism: Homo sapiens

Targets:
1. [this protein] down-regulates the activity of AKT (protein family) by binding. PMID 22173489
2. [this protein] down-regulates the activity of ERK1/2 (protein family) by binding. PMID 22173489
3. [this protein] down-regulates the activity of GNAZ by binding. PMID 10593970
4. [this protein] down-regulates the activity of RAP1A by binding. PMID 22173489

Regulator: RAP1GAP
Identifier: P47736
Protein name: Rap1 GTPase-activating protein 1